L-histidine biosynthesis in Opitutus terrae (strain DSM 11246 / JCM 15787 / PB90-1)

Class: Amino-acid biosynthesis

Sub-pathway: L-histidine from 5-phospho-alpha-D-ribose 1-diphosphate
Step 4 of 9: 1-(5-phosphoribosyl)-5-[(5-phosphoribosylamino)methylideneamino] imidazole-4-carboxamide isomerase, gene hisA (Oter_2745), UniProt B1ZW12, EC 5.3.1.16
  1-(5-phospho-beta-D-ribosyl)-5-[(5-phospho-beta-D-ribosylamino)methylideneamino]imidazole-4-carboxamide = 5-[(5-phospho-1-deoxy-D-ribulos-1-ylimino)methylamino]-1-(5-phospho-beta-D-ribosyl)imidazole-4-carboxamide [RHEA:15469]
  Location: Cytoplasm
  Evidence for the pathway: by sequence model
Step 5 of 9: Imidazole glycerol phosphate synthase subunit HisF, gene hisF (Oter_2828), UniProt B1ZX57, EC 4.3.2.10
  5-[(5-phospho-1-deoxy-D-ribulos-1-ylimino)methylamino]-1-(5-phospho-beta-D-ribosyl)imidazole-4-carboxamide + L-glutamine = D-erythro-1-(imidazol-4-yl)glycerol 3-phosphate + 5-amino-1-(5-phospho-beta-D-ribosyl)imidazole-4-carboxamide + L-glutamate + H(+) [RHEA:24793]
  Location: Cytoplasm
  Function: IGPS catalyzes the conversion of PRFAR and glutamine to IGP, AICAR and glutamate. The HisF subunit catalyzes the cyclization activity that produces IGP and AICAR from PRFAR using the ammonia provided by the HisH subunit.
  Evidence for the pathway: by sequence model
